MNXR194909: angiotensin-converting enzyme 2

Reaction: Spike glycoprotein-ACE2 complex = ACE2 + Spike glycoprotein
Not balanced or not checked.
Compounds:
- Spike glycoprotein-ACE2 complex (MNXM1137273; sabiorkM:31596)
- ACE2 (MNXM1137274; sabiorkM:31597)
- Spike glycoprotein (MNXM1137275; sabiorkM:31598)
EC numbers: 3.4.17.23 (angiotensin-converting enzyme 2)

The same reaction in each source database:
- SABIO-RK 15470: ACE2 + Spike glycoprotein = Spike glycoprotein-ACE2 complex
